Caption: Astrocytes express MCT1, which can mediate the transport of pyruvate and lactate, and MCT4, which primarily exports lactate to the extracellular space during high metabolic activity. Neurons predominantly express the high-affinity transporter MCT2, optimized for lactate uptake rather than pyruvate. PC activity is largely astrocyte-specific, whereas pyruvate oxidation through PDH is the dominant pathway in neurons. In astrocytes, LDH-A preferentially converts pyruvate to lactate, a reaction favored by their more reducing cytosolic redox state (higher NADH/NAD+ ratio). In contrast, neurons predominantly express LDH-B, which favors the reverse reaction consistent with their more oxidized redox environment. LDH, lactate dehydrogenase; MCT, monocarboxylate transporter; PC, pyruvate carboxylase; PDH, pyruvate dehydrogenase; TCA, tricarboxylic acid
Paper: Comparative evaluation of hyperpolarized [13C]pyruvate and [13C]lactate for imaging neuronal and glioma metabolism. Jun Chen, et al. ACS Sens. 2026 Jan 23;11(1). PMC12764352, F1
Pathway figure: Pyruvate and lactate metabolism in astrocytes and neurons
